MNXR191344: geranylhydroquinone 3''-hydroxylase

Reaction: (2E)-geranylhydroquinone (MNXM3603) + a reduced flavin (MNXM728238) + O2 (MNXM735438) = (2Z)-3''-hydroxygeranylhydroquinone (MNXM3829) + an oxidized flavin (MNXM729100) + H2O (WATER)
Not balanced or not checked.
Compounds:
- (2E)-geranylhydroquinone (MNXM3603; chebi:24233), C16H22O2, charge 0, SMILES CC(C)=CCC/C(C)=C/CC1=C(O)C=CC(O)=C1
- a reduced flavin (MNXM728238; chebi:62787), C12H11N4O2*, charge 0, SMILES [*]N1C2=CC(C)=C(C)C=C2NC2=C1NC(=O)NC2=O
- O2 (MNXM735438; chebi:15379), O2, charge 0, SMILES O=O
- (2Z)-3''-hydroxygeranylhydroquinone (MNXM3829; chebi:61158), C16H22O3, charge 0, SMILES CC(C)=CCC/C(=C/CC1=C(O)C=CC(O)=C1)CO
- an oxidized flavin (MNXM729100; chebi:60531), C12H8N4O2*, charge -1, SMILES [*]N1C2=CC(C)=C(C)C=C2N=C2C(=O)[N-]C(=O)N=C21
- H2O (WATER; mnx:WATER), H2O, charge 0, SMILES [H]O[H]
EC numbers: 1.14.14.174 (geranylhydroquinone 3''-hydroxylase)

The same reaction in each source database:
- MetaCyc RXN-8922: geranylhydroquinone + a reduced [NADPH-hemoprotein reductase] + dioxygen => 3''-hydroxy-geranylhydroquinone + an oxidized [NADPH-hemoprotein reductase] + H2O
